A drug

## Properties
- Formula: C32H39NO2
- Exact mass: 469.2981
- Mol weight: 469.66

## Efficacy
- Antiallergic, Antipruritic, H1 receptor antagonist

## Targets
- HRH1

## Pathways of the targets
- Neuroactive ligand-receptor interaction (hsa04080)
- Inflammatory mediator regulation of TRP channels (hsa04750)

## Metabolism
- Enzyme: CYP2J2, CYP3A4

## Interactions
- Drug interaction

## Class
- Anti-allergic agent
- DG01557  Histamine receptor antagonist
- DG01482  Histamine receptor H1 antagonist
- Dermatological agent
- DG03243  Atopic dermatitis agent
- Metabolizing enzyme substrate
- DG02954  CYP2J2 substrate
- DG01633  CYP3A/CYP3A4 substrate
- DG02913  CYP3A4 substrate

Name of this drug: Ebastine (JP18/USAN/INN)
KEGG drug D01478
Also called: Kestine (TN)

## Classification
- Anatomical Therapeutic Chemical (ATC) classification > R RESPIRATORY SYSTEM > R06 ANTIHISTAMINES FOR SYSTEMIC USE > R06A ANTIHISTAMINES FOR SYSTEMIC USE > R06AX Other antihistamines for systemic use > R06AX22 Ebastine
- Therapeutic category of drugs in Japan > 4  Agents affecting cellular function > 44  Allergic agents > 449  Miscellaneous > 4490  Miscellaneous
- Classification of Japanese OTC drugs > Agents for otolaryngologic use > 69 Oral medicine for nasal inflammation
- Risk category of Japanese OTC drugs > Second-class OTC drugs > Inorganic and organic chemicals > Ebastine
- Drug groups > Anti-allergic agent > DG01557  Histamine receptor antagonist > DG01482  Histamine receptor H1 antagonist
- Drug groups > Dermatological agent > DG03243  Atopic dermatitis agent
- Drug groups > Metabolizing enzyme substrate > DG02954  CYP2J2 substrate
- Drug groups > Metabolizing enzyme substrate > DG01633  CYP3A/CYP3A4 substrate > DG02913  CYP3A4 substrate
- Drug classes > Anti-allergic agent > DG01482  Histamine receptor H1 antagonist
- Drug classes > Dermatological agent > DG03243  Atopic dermatitis agent
- Target-based classification of drugs > G Protein-coupled receptors > Rhodopsin family > Histamine > HRH1
- Drugs listed in the Japanese Pharmacopoeia > Chemicals
- Drug metabolizing enzymes and transporters [br08309.html] > Drug metabolizing enzymes
- Rx-to-OTC switch list in Japan [br08314.html]

## Comment
- Therapeutic category: 4490
- ATC code: R06AX22
- Product: D01478<JP>

## Cross-references
- CAS: 90729-43-4
- PubChem: 7848541
- LigandBox: D01478
- NIKKAJI: J22.761G
